amiA-hemF
Escherichia coli K-12 MG1655, RegulonDB 14.5

Location: 2552352-2554124, forward strand
Promoter sequences: the transcription start is the capital letter

Genes in order:
1. amiA (b2435): N-acetylmuramoyl-L-alanine amidase A
2. hemF (b2436): coproporphyrinogen III oxidase

Transcription units:
- amiA, hemF, from promoter amiAp (sigma70), start -111 from amiA, sequence gtgaacggtcgaattagccaatatctgacgaaaatcggttgaaaaagtggcataatggggAgttgtcaactattgaaatga; repressed by IHF. Strong evidence, PMID 8300522.
- hemF, from promoter hemFp1 (sigma70), start -20 from hemF, sequence ccacagcgattgctgaaggcgtgatcagttatttccactggttcgacaaccagaaagcacAttcgaaaaagcgataagtta; repressed by IHF. Strong evidence, PMID 8300522.
- hemF, from promoter hemFp2, start -243 from hemF, sequence gatctggtgcaaacagataccattaaaaatagtctgacgctcggctcgcatattctgaagAagattaagccggtgcataaa. Strong evidence, PMID 8300522.
- hemF, from promoter hemFp3, start -273 from hemF, sequence aaggatcacctattgcaacaagtgctgtttgatctggtgcaaacagataccattaaaaatAgtctgacgctcggctcgcat; activated by OxyR. Strong evidence, PMID 8300522.
